Anxa4, annexin A4 (Rattus norvegicus)

Lipid-related gene in the LIPID MAPS Proteome Database (LMP012741). Gene ID 79124. UniProt Q5U362.

Synonyms: Anx4;
Alternate names: annexin A4; ZAP36; annexin-4; annexin IV; lipocortin IV; ZAP 36/annexin IV; 36 kDa zymogen granule membrane-associated protein;
Map Location: 4q34
Summary: an annexin; may be involved in exocytosis in apical regions of polarized cells [RGD, Feb 2006]
Similarity: Belongs to the annexin family
Similarity: Contains 4 annexin repeats
Similarity: Contains annexin repeats
GO function: calcium-dependent phospholipid binding (IEA); calcium ion binding (IEA)
GO process: epithelial cell differentiation (IEA); negative regulation of interleukin-8 secretion (IEA); negative regulation of NF-kappaB transcription factor activity (IEA); regulation of transcription from RNA polymerase II promoter (IEA)
GO component: cell surface (IEA); extracellular vesicular exosome (IEA); nuclear membrane (IEA); perinuclear region of cytoplasm (IEA); plasma membrane (IEA); vesicle membrane (IEA)
Domains: Annexin; Annexin repeat, conserved site; AnnexinIV; Annexin_repeat